Pathway: AMP biosynthesis via salvage pathway
Organism: Staphylococcus aureus (strain Mu3 / ATCC 700698)

Class: Purine metabolism

Sub-pathway: AMP from adenine
Step 1 of 1: Adenine phosphoribosyltransferase, gene apt (SAHV_1622), UniProt A7X350, EC 2.4.2.7
  AMP + diphosphate = 5-phospho-alpha-D-ribose 1-diphosphate + adenine [RHEA:16609]
  Location: Cytoplasm
  Evidence for the pathway: by sequence model
